Relations of Homo sapiens ILF2 in Comparative Toxicogenomics Database, through Pathway Commons
Pathway Commons computed the links between genes from records about chemicals. Many just mean that two genes share a chemical or a treatment in the cited papers.

ILF2 has its state changed by AQP7 [PMID 11972053, 32406909]; AQP9 [PMID 11972053, 19341753, 32406909]; AS3MT [PMID 28537708, 32406909]; CTSL [PMID 23968587, 32406909]; GSTO1 [PMID 16930657, 32406909]; OGA; PNP [PMID 12928150, 19248796, 32406909]; SLCO1B1 [PMID 16479312, 32406909].
ILF2 is affected by (-)-epigallocatechin 3-gallate [PMID 31195006]; 17beta-estradiol [PMID 16474171]; CD437 [PMID 12958071]; CGP 52608 [PMID 28238834]; Cuprizon [PMID 34122009]; Enterolactone [PMID 19167446]; FR900359 [PMID 37730182]; Lactic Acid [PMID 30851411]; all-trans-retinoic acid [PMID 33167477]; arsenite(3-) [PMID 32406909]; azoxystrobin [PMID 33512557]; bisphenol A [PMID 16474171, 25181051, 29275510, 30248606, 33243503, 34186270 and 1 more]; cannabidiol [PMID 34122009]; chloropicrin [PMID 26352163]; cobalt dichloride [PMID 19320972, 19376846]; coumestrol [PMID 19167446]; cyclosporin A [PMID 20106945]; enzyme inhibitor [PMID 23301498]; genistein [PMID 16474171]; geraniol [PMID 27683099]; indirubin [PMID 15056799]; ivermectin [PMID 32959892]; menadione [PMID 20044591]; ozone [PMID 23033980]; paraoxon [PMID 20931991].
ILF2 is affected by polychlorobiphenyl [PMID 16474171]; ribonucleotide; sarin [PMID 19522546]; sodium arsenite [PMID 28589171].
ILF2 is in a complex with G3BP1; RORA.